MNXR160245: Phosphatidate phosphatase (20:5(5Z,8Z,11Z,14Z,17Z)/14:0)

Reaction: 1,2-Diacyl-sn-glycerol(20:5(5Z,8Z,11Z,14Z,17Z)/14:0) + phosphate = 1-5,8,11,14,17-eicosapentaenoyl-2-tetradecanoyl-sn-glycerol-3-phosphate + H2O
Not balanced or not checked.
Compounds:
- 1,2-Diacyl-sn-glycerol(20:5(5Z,8Z,11Z,14Z,17Z)/14:0) (MNXM1091562; biggM:12dgr205n3140)
- phosphate (MNXM9; chebi:43474), HO4P, charge -2, SMILES [H]OP(=O)([O-])[O-]
- 1-5,8,11,14,17-eicosapentaenoyl-2-tetradecanoyl-sn-glycerol-3-phosphate (MNXM1093572; biggM:pa205n3140)
- H2O (WATER; mnx:WATER), H2O, charge 0, SMILES [H]O[H]

The same reaction in each source database:
- BiGG PAPA_EPA_MYRS_c (Phosphatidate phosphatase (20:5(5Z,8Z,11Z,14Z,17Z)/14:0)): Phosphate + 1,2-Diacyl-sn-glycerol(20:5(5Z,8Z,11Z,14Z,17Z)/14:0) = H2O H2O + 1-5,8,11,14,17-eicosapentaenoyl-2-tetradecanoyl-sn-glycerol-3-phosphate
